MNXR204505: reaction in the MetaNetX namespace

Reaction: cerivastatin-M1-glucuronide [side 1] = cerivastatin-M1-glucuronide [side 2]
Mass and charge balanced. Transport between compartments.
Compounds:
- cerivastatin-M1-glucuronide (MNXM1582269; vmhM:cvm1gluc), C30H36FNNaO11, charge -1, SMILES CC(C)C1=NC(C(C)C)=C(COC2OC(C(=O)[O-])C(O)C(O)C2O)C(C2=CC=C(F)C=C2)=C1C=CC(O)CC(O)C(=O)[O-].[Na+]

The same reaction in each source database:
- VMH CVM1GLUCt: cerivastatin-M1-glucuronide [extracellular] => cerivastatin-M1-glucuronide [cytosol]
- VMH CVM1GLUCtex: cerivastatin-M1-glucuronide [extracellular] => cerivastatin-M1-glucuronide [periplasm]
